ketamine
Type: synthetic organic, approved drug

Targets:
- GluN2A [GRIN2A] (channel blocker, non-selective; human)
- GluN2B [GRIN2B] (channel blocker, non-selective; human)
- GluN2C [GRIN2C] (channel blocker, non-selective; pIC50 6.2; human; PMID 17303642)
- GluN2D [GRIN2D] (channel blocker, non-selective; human)